Reaction: CO2 (MNXM13) + 2-hydroxy-2-(4-hydroxyphenyl)acetate (MNXM4368) = 3-(4-hydroxyphenyl)pyruvate (MNXM153) + O2 (MNXM735438)
Mass and charge balanced.
Compounds:
- CO2 (MNXM13; chebi:16526), CO2, charge 0, SMILES O=C=O
- 2-hydroxy-2-(4-hydroxyphenyl)acetate (MNXM4368; chebi:32804), C8H7O4, charge -1, SMILES O=C([O-])C(O)C1=CC=C(O)C=C1
- 3-(4-hydroxyphenyl)pyruvate (MNXM153; chebi:36242), C9H7O4, charge -1, SMILES O=C([O-])C(=O)CC1=CC=C(O)C=C1
- O2 (MNXM735438; chebi:15379), O2, charge 0, SMILES O=O

The same reaction in each source database:
- KEGG: 3-(4-Hydroxyphenyl)pyruvate + Oxygen <=> 4-Hydroxymandelate + CO2
- MetaCyc: dioxygen + 3-(4-hydroxyphenyl)pyruvate => 4-hydroxymandelate + CO2
- SABIO-RK: O2 + 3-(4-Hydroxyphenyl)pyruvate = CO2 + 4-Hydroxymandelate
- ModelSEED: O2 + p-hydroxyphenylpyruvate = CO2 + 4-Hydroxymandelate

Names: 4-hydroxyphenylpyruvate:oxygen oxidoreductase (decarboxylating); 4-hydroxymandelate synthase; 4-hydroxyphenylpyruvate dioxygenase II; R05778
EC numbers: 1.13.11.46 (4-hydroxymandelate synthase)
Source identifiers: KEGG R05778, MetaCyc 1.13.11.46-RXN, SABIO-RK 5370, ModelSEED rxn04029
MetaNetX MNXR109830
